MNXR113684: cyclo[(Z)-alpha,beta-didehydrophenylalanyl-L-leucyl]:oxygen oxidoreductase

Reaction: albonoursin + H2O2 = O2 + cyclo[(Z)-alpha,beta-didehydrophenylalanyl-L-leucyl]
Mass and charge balanced.
Compounds:
- albonoursin (MNXM1100311; chebi:71609), C15H16N2O2, charge 0, SMILES CC(C)/C=C1\NC(=O)/C(=C/C2=CC=CC=C2)NC1=O
- H2O2 (MNXM732620; chebi:16240), H2O2, charge 0, SMILES [H]OO[H]
- O2 (MNXM735438; chebi:15379), O2, charge 0, SMILES O=O
- cyclo[(Z)-alpha,beta-didehydrophenylalanyl-L-leucyl] (MNXM97232; chebi:71618), C15H18N2O2, charge 0, SMILES CC(C)C[C@@H]1NC(=O)/C(=C/C2=CC=CC=C2)NC1=O
EC numbers: 1.3.3.13 (albonoursin synthase)

The same reaction in each source database:
- KEGG R10328 (cyclo[(Z)-alpha,beta-didehydrophenylalanyl-L-leucyl]:oxygen oxidoreductase): Cyclo[(Z)-alpha,beta-didehydrophenylalanyl-L-leucyl] + Oxygen <=> Albonoursin + Hydrogen peroxide
- MetaCyc RXN-14309: cyclo[(Z)-alpha,beta-didehydrophenylalanyl-L-leucyl] + dioxygen => albonoursin + hydrogen peroxide
- Rhea 35539: cyclo[(Z)-alpha,beta-didehydrophenylalanyl-L-leucyl] + O2 = albonoursin + H2O2
- ModelSEED rxn40160 (cyclo[(Z)-alpha,beta-didehydrophenylalanyl-L-leucyl]:oxygen oxidoreductase): O2 + Cyclo[(Z)-alpha,beta-didehydrophenylalanyl-L-leucyl] = H2O2 + Albonoursin
- ModelSEED rxn48564: O2 + cyclo[(Z)-alpha,beta-didehydrophenylalanyl-L-leucyl] = H2O2 + Albonoursin
